# N-acetylphosphinothricin amidohydrolase
KEGG reaction R08874

## Equation
N-Acetylphosphinothricin + H2O <=> L-Phosphinothricin + Acetate

## Compounds
  H2O (C00001, H2O)
  Acetate (C00033, C2H4O2)
  L-Phosphinothricin (C04650, C5H12NO4P)
  N-Acetylphosphinothricin (C17952, C7H14NO5P)

## Substrate-product pairs
  L-Phosphinothricin / N-Acetylphosphinothricin (RC00064)

## Pathways
  Phosphonate and phosphinate metabolism (map00440)
  Biosynthesis of secondary metabolites (map01110)

## Orthologs
  phosphinothricin tripeptide acetyl hydrolase (dea, K12915)

## Comment
  deacetylase
